EMX2OS (Homo sapiens): relations recorded in Comparative Toxicogenomics Database
Pathway Commons computed the links between genes from records about chemicals. Many just mean that two genes share a chemical or a treatment in the cited papers.

EMX2OS has its expression controlled by INS [PMID 28628672]; NOG [PMID 27188386].
EMX2OS is affected by 3-isobutyl-1-methyl-7H-xanthine [PMID 28628672]; 4,4'-sulfonyldiphenol [PMID 31601247]; Arsenic [PMID 25304211]; acrylamide [PMID 32763439]; aflatoxin B1 [PMID 27153756]; bisphenol A [PMID 28628672, 31601247]; butanal [PMID 26079696]; dexamethasone [PMID 28628672]; dorsomorphin [PMID 27188386]; fulvestrant [PMID 31601247]; indometacin [PMID 28628672]; methylmercury chloride [PMID 28001369]; nickel atom [PMID 25583101]; perfluorononanoic acid [PMID 25812627]; perfluorooctane-1-sulfonic acid [PMID 25812627]; perfluorooctanoic acid [PMID 25812627]; phenylmercury acetate [PMID 26272509, 27188386]; rotenone [PMID 29955902]; sodium arsenite [PMID 34032870]; trichostatin A [PMID 24935251, 26272509, 27188386]; valproic acid [PMID 23179753, 24383497, 26272509, 27188386, 28001369].